Reaction catalysed:
- 7-chloro-L-tryptophan + FADH2 + chloride + O2 = 6,7-dichloro-L-tryptophan + FAD + 2 H2O
Rhea reactions: 7-chloro-L-tryptophan + FADH2 + chloride + O2 = 6,7-dichloro-L-tryptophan + FAD + 2 H2O (RHEA:55904)

Swiss-Prot proteins (1 in 1 organisms):
- Kutzneria sp. (strain 744): ktzR (A8CF74)

This is EC 1.14.19.60, 7-chloro-L-tryptophan 6-halogenase.
Class: Oxidoreductases (EC 1.-.-.-) > Acting on paired donors, with incorporation or reduction of molecular oxygen. The oxygen incorporated need not be derived from O2 (EC 1.14.-.-) > With oxidation of a pair of donors resulting in the reduction of molecular oxygen to two molecules of water (EC 1.14.19.-)
Comments:
- An FAD-dependent halogenase.
- The enzyme, characterized from the bacterium Kutzneria sp. 744, works in tandem with EC 1.14.19.9 to generate 6,7-dichloro-L-tryptophan, which is incorporated as a pyrroloindoline in the kutznerides family of natural products.
- It has a 120-fold preference for 7-chloro-L-tryptophan over L-tryptophan as substrate.
